C2b-C2c:*-C1a:C1b+C2b-C1b+C2b
KEGG reaction class RC03385 (atom-type changes at the reaction centre, the different atoms and the matched atoms)

Substrate-product pairs:
- (4E,8E)-Sphinga-4,8-dienine ceramide / 9-Methyl-(4E,8E)-sphinga-4,8-dienine ceramide

Reactions:
- S-Adenosyl-L-methionine + (4E,8E)-Sphinga-4,8-dienine ceramide <=> S-Adenosyl-L-homocysteine + 9-Methyl-(4E,8E)-sphinga-4,8-dienine ceramide (R11193)
